OR7H2P (Homo sapiens): relations recorded in Comparative Toxicogenomics Database

OR7H2P is affected by all-trans-retinoic acid [PMID 23724009].